Clec9a-initiated ITAM-Syk signaling cascade and downstream pathways
Exploring Clec9a in dendritic cell-based tumor immunotherapy for molecular insights and therapeutic potentials. Zubair Hussain, et al. NPJ Vaccines. 2025;10(NA). PMC11806010, F4

Upon binding to its ligand, Clec9a triggers the Syk-ITAM signaling pathway, which in turn potentially engages multiple downstream pathways, including the Raf-1, CARD9, NIK, MAPK, NF-κB, NFAT, and ROS-NLRP3-Caspase 1 pathways. Created with BioRender.com (Agreement number: YK26UDW783)

Possible Homo sapiens genes, matched automatically to the figure's text: CARD9, BCL10, CLEC9A, SYK, MALT1, NLRP3, RELB
